Pathway: tricarboxylic acid cycle
Organism: Paracoccus denitrificans (strain Pd 1222)

Class: Carbohydrate metabolism

Sub-pathway: succinate from succinyl-CoA (ligase route)
Step 1 of 1: Succinate--CoA ligase [ADP-forming] subunit beta, gene sucC (Pden_0559), UniProt A1AZH7, EC 6.2.1.5
  succinyl-CoA + ADP + phosphate => succinate + ATP + CoA [RHEA:17661]
  succinyl-CoA + GDP + phosphate => GTP + succinate + CoA [RHEA:22120]
  Cofactors: Mg(2+)
  Function: Succinyl-CoA synthetase functions in the citric acid cycle (TCA), coupling the hydrolysis of succinyl-CoA to the synthesis of either ATP or GTP and thus represents the only step of substrate-level phosphorylation in the TCA. The beta subunit provides nucleotide specificity of the enzyme and binds the substrate succinate, while the binding sites for coenzyme A and phosphate are found in the alpha subunit.
  Evidence for the pathway: by sequence model
